Organism: Methanosphaera stadtmanae (strain ATCC 43021 / DSM 3091 / JCM 11832 / MCB-3)

Member: Putative cobalt transport protein CbiM, gene cbiM (Msp_0398), UniProt Q2NHA4
  Location: Cell membrane; Multi-pass membrane protein
  Function: Part of the energy-coupling factor (ECF) transporter complex CbiMNOQ involved in cobalt import.
  Evidence for the pathway: by sequence model
Member: Probable cobyric acid synthase, gene cobQ (Msp_1226), UniProt Q2NEZ9
  Function: Catalyzes amidations at positions B, D, E, and G on adenosylcobyrinic A,C-diamide. NH(2) groups are provided by glutamine, and one molecule of ATP is hydrogenolyzed for each amidation.
  Evidence for the pathway: by sequence model

Sub-pathway: cob(II)yrinate a,c-diamide from sirohydrochlorin (anaerobic route)
Step 6 of 10: Cobalt-precorrin-5B C(1)-methyltransferase, gene cbiD (Msp_0102), UniProt Q2NHX5, EC 2.1.1.195
  Co-precorrin-5B + S-adenosyl-L-methionine = Co-precorrin-6A + S-adenosyl-L-homocysteine [RHEA:26285]
  Evidence for the pathway: by sequence model
Step 10 of 10: Cobyrinate a,c-diamide synthase, gene cbiA (Msp_0162), UniProt Q2NHQ3, EC 6.3.5.11, 6.3.5.12
  cob(II)yrinate + 2 L-glutamine + 2 ATP + 2 H2O = cob(II)yrinate a,c diamide + 2 L-glutamate + 2 ADP + 2 phosphate + 2 H(+) [RHEA:26289]
  Ni-sirohydrochlorin + 2 L-glutamine + 2 ATP + 2 H2O = Ni-sirohydrochlorin a,c-diamide + 2 L-glutamate + 2 ADP + 2 phosphate + 2 H(+) [RHEA:52896]
  Cofactors: Mg(2+)
  Function: Catalyzes the ATP-dependent amidation of the two carboxylate groups at positions a and c of cobyrinate, using either L-glutamine or ammonia as the nitrogen source. Involved in the biosynthesis of the unique nickel-containing tetrapyrrole coenzyme F430, the prosthetic group of methyl-coenzyme M reductase (MCR), which plays a key role in methanogenesis and anaerobic methane oxidation. Catalyzes the ATP-dependent amidation of the two carboxylate groups at positions a and c of Ni-sirohydrochlorin, using L-glutamine or ammonia as the nitrogen source.
  Evidence for the pathway: by sequence model

Pathway: adenosylcobalamin biosynthesis (cofactor biosynthesis) in Methanosphaera stadtmanae (strain ATCC 43021 / DSM 3091 / JCM 11832 / MCB-3).
